# membrane progestin receptor beta
KEGG ortholog K25040
Symbol: PAQR8, MPRB

## Pathways
  Chemical carcinogenesis - receptor activation (map05207)

## Genes in model organisms
  Homo sapiens (human): PAQR8
  Mus musculus (house mouse): Paqr8
  Rattus norvegicus (rat): Paqr8
  Danio rerio (zebrafish): paqr8

## Cross-references
  GO: 0005496, 0003707
  TC: 1.C.113.1.12

## References
  Suzuki T et al. A novel gene in the chromosomal region for juvenile myoclonic epilepsy on 6p12 encodes a brain-specific lysosomal membrane protein. Biochem Biophys Res Commun 288:626-36 (2001) PMID:11676489
